l-Tyr biosynthetic pathways
Metabolic Engineering of Escherichia coli for l-Tyrosine Production by Expression of Genes Coding for the Chorismate Mutase Domain of the Native Chorismate Mutase-Prephenate Dehydratase and a Cyclohexadienyl Dehydrogenase from Zymomonas mobilis . María I. Chávez-Béjar, et al. Appl Environ Microbiol. 2008 May;74(10):3284-3290. PMC2394925, F1

l-Tyr biosynthetic pathways. The common aromatic pathway begins with the reaction between PEP and E4P, which yields 3-deoxy-d-arabino-heptulosonate-7-phosphate (DAHP). CHA is the branch point of the pathway. PPA is formed from CHA in a reaction catalyzed by CM. l-AGN is produced from PPA by the action of an aminotransferase (AT). l-AGN is the substrate of TyrAa or TyrAc. HPP is formed from PPA by the activity of either TyrAp or TyrAc, and HPP is transaminated by the aminotransferase. In l-Tyr biosynthetic pathways, 1 mol of NAD+ or NADP+ is used. The dashed lines indicate two or more reactions.
